Organism: Homo sapiens
Source: miRTarBase
Content: experimentally tested microRNA to target interactions; genes are those of the organism named

Repressed targets with strong evidence (1):
- PTEN (phosphatase and tensin homolog): Luciferase reporter assay, qRT-PCR, Western blot (site GUGUUA, TCACAAT); PMID 26548909

microRNA: mmu-miR-141-3p
